microRNA: hsa-miR-337-3p
Species: Homo sapiens
Database: miRTarBase
Content: experimentally tested microRNA to target interactions; genes are those of the organism named

Repressed targets with strong evidence (4):
- MZF1 (myeloid zinc finger 1): ChIP-seq, Immunohistochemistry, Luciferase reporter assay, qRT-PCR, Western blot; PMID 27259238
- RAP1A (RAP1A, member of RAS oncogene family): Luciferase reporter assay, qRT-PCR, Western blot (site GAAAAAUGGGUCUUUUAUAGGAA); Luciferase reporter assay, qRT-PCR, Western blot; PMID 22723956, 33748908
- CSNK2A1 (casein kinase 2 alpha 1): Immunoblot, Luciferase reporter assay, qRT-PCR, Western blot (site gggaggacccaaucuauaggag); PMID 23137536
- STAT3 (signal transducer and activator of transcription 3): Luciferase reporter assay, qRT-PCR, Western blot (site AAAUAAACGUUAUAUAGGAA); Luciferase reporter assay, qRT-PCR, Western blot (site CUUGCUGACAUCCAAAUAGAAGAUAGGAC); PMID 22723956, 33896365

Weak evidence from HITS-CLIP, PMID 19536157 (10):
BEST3, COQ7, HOPX, LIN9, ROBO4, SMIM14, SRPX2, TRABD2A, USP3, ZWILCH

Weak evidence from HITS-CLIP, PMID 21572407 (3):
ACTR5, PCGF2, TRPV2

Weak evidence from HITS-CLIP, PMID 23313552 (1):
ATP11A

Weak evidence from HITS-CLIP, PMID 23824327 (34):
- APOL6 (apolipoprotein L6)
- C1orf210 (chromosome 1 open reading frame 210)
- CASP1 (caspase 1)
- CDC42BPG (CDC42 binding protein kinase gamma)
- CLDN1 (claudin 1)
- CNN3 (calponin 3)
- ESRP1 (epithelial splicing regulatory protein 1)
- FPR1 (formyl peptide receptor 1)
- GDF7 (growth differentiation factor 7)
- IBA57 (iron-sulfur cluster assembly factor IBA57)
- ITPRIPL1 (ITPRIP like 1)
- KIF1C (kinesin family member 1C)
- KPNA6 (karyopherin subunit alpha 6)
- MARCHF1 (membrane associated ring-CH-type finger 1)
- MTA3 (metastasis associated 1 family member 3)
- MTF1 (metal regulatory transcription factor 1)
- OPRM1 (opioid receptor mu 1)
- PANK3 (pantothenate kinase 3)
- PKN2 (protein kinase N2)
- PLEKHG7 (pleckstrin homology and RhoGEF domain containing G7)
- RICTOR (RPTOR independent companion of MTOR complex 2)
- RUNX1T1 (RUNX1 partner transcriptional co-repressor 1)
- SPN (sialophorin)
- TBC1D13 (TBC1 domain family member 13)
- TBCK (TBC1 domain containing kinase)
- TENT4B (terminal nucleotidyltransferase 4B)
- TMEM236 (transmembrane protein 236)
- TMEM248 (transmembrane protein 248)
- TRPS1 (transcriptional repressor GATA binding 1)
- VASH2 (vasohibin 2)
- ZDHHC23 (zDHHC palmitoyltransferase 23)
- ZNF326 (zinc finger protein 326)
- ZNF347 (zinc finger protein 347)
- ZNF652 (zinc finger protein 652)

Weak evidence from HITS-CLIP, PMID 27418678 (1):
NFATC3

Weak evidence from HITS-CLIP, PMID 28735896 (1):
- IFIT3 (interferon induced protein with tetratricopeptide repeats 3)

Weak evidence from PAR-CLIP, HITS-CLIP, PMID 21572407 (1):
- DDX3X (DEAD-box helicase 3 X-linked)

Weak evidence from PAR-CLIP, PMID 20371350 (2):
COMMD2, ZNF107

Weak evidence from PAR-CLIP, PMID 21572407 (7):
CDKN2AIP, NXPE3, PURB, RDH11, SNRPD1, TSPAN3, ZFP30

Weak evidence from PAR-CLIP, PMID 22012620 (6):
- CRIM1 (cysteine rich transmembrane BMP regulator 1)
- DDX6 (DEAD-box helicase 6)
- GAS7 (growth arrest specific 7)
- GPRIN2 (G protein regulated inducer of neurite outgrowth 2)
- PIGN (phosphatidylinositol glycan anchor biosynthesis class N)
- ZDHHC15 (zDHHC palmitoyltransferase 15)

Weak evidence from PAR-CLIP, PMID 22100165 (1):
RNF41

Weak evidence from PAR-CLIP, PMID 23446348 (1):
SNX16

Weak evidence from PAR-CLIP, PMID 23592263 (5):
- SESN3 (sestrin 3)
- TFAM (transcription factor A, mitochondrial)
- COIL (coilin)
- L2HGDH (L-2-hydroxyglutarate dehydrogenase)
- REL (REL proto-oncogene, NF-kB subunit)

Weak evidence from PAR-CLIP, PMID 23708386 (1):
- FXR1 (FMR1 autosomal homolog 1)

Weak evidence from PAR-CLIP, PMID 24398324 (1):
MBD2

Weak evidence from PAR-CLIP, PMID 26701625 (1):
RNMT

Weak evidence from PAR-CLIP, PMID 27292025 (1):
LNPK
